Type: small molecule
Organism: Homo sapiens

Curated causal relations that act on it:
1. GNE (Bifunctional UDP-N-acetylglucosamine 2-epimerase/N-acetylmannosamine kinase) up-regulates the quantity of [this small molecule] by chemical modification.
  Evidence (PMID 10745088): UDP-GlcNAc 2-epimerase is a bifunctional enzyme and catalyzes the first two steps of neuraminic acid synthesis in the cytosol, the conversion of UDP-N-acetylglucosamine to ManAc and the phosphorylation to ManAc-6-phosphate.
2. UDP-N-acetyl-alpha-D-glucosamine (small molecule) up-regulates the quantity of [this small molecule] as its precursor.
  Evidence (PMID 10745088): UDP-GlcNAc 2-epimerase is a bifunctional enzyme and catalyzes the first two steps of neuraminic acid synthesis in the cytosol, the conversion of UDP-N-acetylglucosamine to ManAc and the phosphorylation to ManAc-6-phosphate.

Regulated entity: N-acyl-D-mannosamine 6-phosphate(2-)
Identifier: CHEBI:57666